APS-2-79
Homo sapiens, Comparative Toxicogenomics Database, MeSH C000615616

Interactions in context:
- BRAF protein affects the reaction [[APS-2-79 results in increased susceptibility to trametinib] which results in increased phosphorylation of MAPK1 protein] (PMID 27556948)
- BRAF protein affects the reaction [[APS-2-79 results in increased susceptibility to trametinib] which results in increased phosphorylation of MAPK3 protein] (PMID 27556948)
- APS-2-79 binds to [KSR2 protein binds to MAP2K1 protein] (PMID 27556948)
- APS-2-79 inhibits the reaction [ATP-biotin binds to [KSR2 protein binds to MAP2K1 protein]] (PMID 27556948)
- [APS-2-79 results in increased susceptibility to trametinib] which results in increased phosphorylation of MAPK1 protein (PMID 27556948)
- [APS-2-79 results in increased susceptibility to trametinib] which results in increased phosphorylation of MAPK3 protein (PMID 27556948)

Effects on cell and tissue processes:
- [APS-2-79 results in increased susceptibility to trametinib] which results in decreased cell growth, in HCT116 Cells (PMID 27556948)
- [APS-2-79 results in increased susceptibility to trametinib] which results in decreased cell growth, in A549 Cells (PMID 27556948)
- BRAF protein affects the reaction [[APS-2-79 results in increased susceptibility to trametinib] which results in decreased cell growth], in HCT116 Cells (PMID 27556948)
- BRAF protein affects the reaction [[APS-2-79 results in increased susceptibility to trametinib] which results in decreased cell growth], in A549 Cells (PMID 27556948)
